Proposed mechanism of autophagy and apoptosis of BM-MSCs caused by hypoxic stress
Inositol pyrophosphates mediated the apoptosis induced by hypoxic injury in bone marrow-derived mesenchymal stem cells by autophagy. Jingyu Deng, et al. Stem Cell Res Ther. 2019;10:159. PMC6547565, F10

Proposed mechanism of autophagy and apoptosis of BM-MSCs caused by hypoxic stress. Hypoxia increases the production of IP7, which inhibits activation of Akt and subsequently restrains mTOR. Moreover, repressed mTOR directly enhances autophagy. Therefore, hypoxic injury induces autophagy regulating apoptosis via Akt/mTOR signaling pathway mediated by IP7 in BM-MSCs
